Organism: Arabidopsis thaliana
Source: ATRM (Arabidopsis Transcriptional Regulatory Map)

Activated targets (2):
- AMS (AT2G16910), basic helix-loop-helix (bHLH) DNA-binding superfamily protein: PMID 17666023
- LFY (AT5G61850), floral meristem identity control protein LEAFY (LFY): PMID 18298668, 17933900, 15882589, 11743113, 12940954

Regulon: MYB33 regulon
Regulator gene: AT5G06100, myb domain protein 33
